Organism: Homo sapiens

Regulation collected from pathway and interaction resources:
1. Binding partners, no direction known: SNAPIN [HuRI, IntAct; PMID 32296183]

Intercellular roles and location: ecm, intracellular

Target: KRT24
Identifier: Q2M2I5
Protein name: Keratin, type I cytoskeletal 24